EC 3.4.16.4: serine-type D-Ala-D-Ala carboxypeptidase (BRENDA) (part 4 of 4)
Reaction: Preferential cleavage: (Ac)2-L-Lys-D-Ala-/-D-Ala. Also transpeptidation of peptidyl-alanyl moieties that are N-acyl substituents of D-alanine

Daniel, P.I.; Zajicek, J.; Zhang, W.; Shi, Q.; Fisher, J.F.; Mobashery, S. Elucidation of the structure of the membrane anchor of penicillin-binding protein 5 of Escherichia coli (2010), J. Am. Chem. Soc., 132, 4110-4118.
Organisms: Escherichia coli
Localisation: membrane (localized in the outer leaflet of the cytosolic membrane)
Cloning: expressed in Escherichia coli BL21(DE3) cells
Purification: ampicillin/CH-Sepharose 4B resin column chromatography
Names used: DD-Carboxypeptidase; PBP 5; penicillin binding protein 5

Inglis, S.R.; Zervosen, A.; Woon, E.C.; Gerards, T.; Teller, N.; Fischer, D.S.; Luxen, A.; Schofield, C.J. Synthesis and evaluation of 3-(dihydroxyboryl)benzoic acids as D,D-carboxypeptidase R39 inhibitors (2009), J. Med. Chem., 52, 6097-6106.
Organisms: Actinomadura sp. R39
Protein: dac (P39045)
Substrates and products: (R)-[2-(benzoylamino)propionylsulfanyl]acetic acid + H2O -> ?
Inhibitors (-): (2-phenylethyl)boronic acid (91% residual activity at 1 mM); (3-aminophenyl)boronic acid (20% residual activity at 1 mM); (3-nitrophenyl)boronic acid (82% residual activity at 1 mM); (4-phenoxyphenyl)boronic acid (98% residual activity at 1 mM); (5-acetylthiophen-2-yl)boronic acid (88% residual activity at 1 mM); (5-chlorothiophen-2-yl)boronic acid (91% residual activity at 1 mM); (5-cyanothiophen-2-yl)boronic acid (95% residual activity at 1 mM); (5-formylthiophen-2-yl)boronic acid (99% residual activity at 1 mM); 1-benzothiophen-2-ylboronic acid (86% residual activity at 1 mM); 2,1-benzoxaborol-1(3H)-ol (45% residual activity at 1 mM); 3-(4,4,5,5-tetramethyl-1,3,2-dioxaborolan-2-yl)benzoic acid (38% residual activity at 0.5 mM); 3-(acetylamino)-5-(dihydroxyboranyl)benzoic acid (50% residual activity at 1 mM); 3-(benzoylamino)-5-(dihydroxyboranyl)benzoic acid (9% residual activity at 1 mM); 3-(dihydroxyboranyl)-4-[(phenylacetyl)amino]benzoic acid (80% residual activity at 1 mM); 3-(dihydroxyboranyl)-5-[(2,6-dimethoxybenzoyl)amino]benzoic acid (84% residual activity at 1 mM); 3-(dihydroxyboranyl)-5-[(phenoxyacetyl)amino]benzoic acid (2% residual activity at 1 mM); 3-(dihydroxyboranyl)-5-[(thiophen-2-ylacetyl)amino]benzoic acid (5% residual activity at 1 mM); 3-(dihydroxyboranyl)-5-[(thiophen-2-ylcarbonyl)amino]benzoic acid (18% residual activity at 1 mM); 3-(dihydroxyboryl)-5-(2-methoxybenzamido)benzoic acid (10% residual acvtivity at 1 mM); 3-(dihydroxyboryl)-5-(2-phenylacetamido)benzoic acid (3% residual acvtivity at 1 mM); 3-(dihydroxyboryl)benzoic acid (20% residual acvtivity at 1 mM); 3-(trifluoroacetyl)benzoic acid (60% residual activity at 1 mM); 3-formylbenzoic acid (77% residual activity at 1 mM); 4-(dihydroxyboranyl)benzoic acid (85% residual activity at 1 mM); 4-[(phenylacetyl)amino]-3-(4,4,5,5-tetramethyl-1,3,2-dioxaborolan-2-yl)benzoic acid (81% residual activity at 1 mM); 5-(dihydroxyboranyl)thiophene-2-carboxylic acid (57% residual activity at 1 mM); biphenyl-4,4'-diyldiboronic acid (97% residual activity at 0.1 mM); not inhibited by methyl 3-(dihydroxyboryl)-5-(2-phenylacetamido)benzoate; phenylboronic acid (50% residual activity at 0.5 mM); thiophen-2-ylboronic acid (88% residual activity at 1 mM); [3-([[5-(dimethylamino)naphthalen-1-yl]sulfonyl]amino)phenyl]boronic acid (60% residual activity at 0.5 mM); [3-[(2,6-dimethoxybenzoyl)amino]-5-(methoxycarbonyl)thiophen-2-yl]boronic acid (98% residual activity at 1 mM)
IC50: 0.023 mM for 3-(dihydroxyboryl)-5-(2-methoxybenzamido)benzoic acid (in 10 mM sodium phosphate buffer (pH 7.2) with 100 mM NaCl, 100 mM D-alanine, and 0.01 mg/ml bovine serum albumin for 60 min at 25°C); 0.028 mM for 3-(dihydroxyboranyl)-5-[(phenoxyacetyl)amino]benzoic acid (in 10 mM sodium phosphate buffer (pH 7.2) with 100 mM NaCl, 100 mM D-alanine, and 0.01 mg/ml bovine serum albumin for 60 min at 25°C); 0.032 mM for 3-(dihydroxyboranyl)-5-[(thiophen-2-ylcarbonyl)amino]benzoic acid (in 10 mM sodium phosphate buffer (pH 7.2) with 100 mM NaCl, 100 mM D-alanine, and 0.01 mg/ml bovine serum albumin for 60 min at 25°C); 0.034 mM for 3-(benzoylamino)-5-(dihydroxyboranyl)benzoic acid (in 10 mM sodium phosphate buffer (pH 7.2) with 100 mM NaCl, 100 mM D-alanine, and 0.01 mg/ml bovine serum albumin for 60 min at 25°C); 0.078 mM for 3-(dihydroxyboranyl)-5-[(thiophen-2-ylacetyl)amino]benzoic acid (in 10 mM sodium phosphate buffer (pH 7.2) with 100 mM NaCl, 100 mM D-alanine, and 0.01 mg/ml bovine serum albumin for 60 min at 25°C); 0.088 mM for 3-(dihydroxyboryl)-5-(2-phenylacetamido)benzoic acid (in 10 mM sodium phosphate buffer (pH 7.2) with 100 mM NaCl, 100 mM D-alanine, and 0.01 mg/ml bovine serum albumin for 60 min at 25°C); 0.4 mM for 3-(dihydroxyboryl)benzoic acid (in 10 mM sodium phosphate buffer (pH 7.2) with 100 mM NaCl, 100 mM D-alanine, and 0.01 mg/ml bovine serum albumin for 60 min at 25°C); 0.5 mM for phenylboronic acid (in 10 mM sodium phosphate buffer (pH 7.2) with 100 mM NaCl, 100 mM D-alanine, and 0.01 mg/ml bovine serum albumin for 60 min at 25°C); 1 mM for 3-(acetylamino)-5-(dihydroxyboranyl)benzoic acid (in 10 mM sodium phosphate buffer (pH 7.2) with 100 mM NaCl, 100 mM D-alanine, and 0.01 mg/ml bovine serum albumin for 60 min at 25°C)
Names used: D,D-carboxypeptidase R39; PBP; penicillin binding proteins; R39 PBP

Lavollay, M.; Arthur, M.; Fourgeaud, M.; Dubost, L.; Marie, A.; Riegel, P.; Gutmann, L.; Mainardi, J.L. The beta-lactam-sensitive D,D-carboxypeptidase activity of Pbp4 controls the L,D and D,D transpeptidation pathways in Corynebacterium jeikeium (2009), Mol. Microbiol., 74, 650-661.
Organisms: Corynebacterium jeikeium
Substrates and products: GlcNAc-MurNAc-L-Ala-D-iGluNH2-meso-diaminopimelic acid-NH2-D-Ala-D-Ala + H2O -> GlcNAc-MurNAc-L-Ala-D-iGluNH2-meso-diaminopimelic acid-NH2-D-Ala + D-Ala; the enzyme cleaves the C-terminal D-Ala5 of stem pentapeptides and forms the essential tetrapeptide substrate of a beta-lactam-insensitive L,D-transpeptidase
Inhibitors (-): ampicillin (complete inhibition at 0.57 mM, 95% inhibition at 0.285 mM)
IC50: 0.06 mM for ampicillin
Function: physiological function (the beta-lactam-sensitive D,D-carboxypeptidase activity of Pbp4 controls the L,D and D,D transpeptidation pathways in Corynebacterium jeikeium)
Cloning: a soluble fragment of Pbp4 lacking the putative membrane anchor of the protein is expressed in Escherichia coli
Names used: D,D-carboxypeptidase; PBP4; penicillin-binding protein

Hung, W.C.; Jane, W.N.; Wong, H.C. Association of a D-alanyl-D-alanine carboxypeptidase gene with the formation of aberrantly shaped cells during the induction of viable but nonculturable Vibrio parahaemolyticus (2013), Appl. Environ. Microbiol., 79, 7305-7312.
Organisms: Vibrio parahaemolyticus
Protein: VP2468 (Q87LZ0) (KP+, serotype O3:K6)
Function: physiological function (when the viable but nonculturable state of the bacterium is induced, the rod-shaped cells become coccoid, and various aberrantly shaped intermediates are formed in the initial stage. Among several genes, the expression of dacB, which encodes D-alanyl-D-alanine carboxypeptidase, is enhanced the most. The proportion of aberrantly shaped cells is significantly lower in the dacB mutant strain than in the parent strain, but the proportion is restored in the presence of the complementary dacB gene)
Names used: DacB; VP2468

Dzhekieva, L.; Adediran, S.A.; Herman, R.; Kerff, F.; Duez, C.; Charlier, P.; Sauvage, E.; Pratt, R.F. Inhibition of DD-peptidases by a specific trifluoroketone: crystal structure of a complex with the Actinomadura R39 DD-peptidase (2013), Biochemistry, 52, 2128-2138.
Organisms: Actinomadura sp.
Protein: dac (P39045)
Inhibitors (-): (2R)-2-amino-7-oxo-7-[(4,4,4-trifluoro-3-oxobutan-2-yl)amino]heptanoic acid (i.e. D-alpha-aminopimelyl-(1,1,1-trifluoro-3-amino)butan-2-one)
Ki: 0.00037 mM for (2R)-2-amino-7-oxo-7-[(4,4,4-trifluoro-3-oxobutan-2-yl)amino]heptanoic acid (pH not specified in the publication, temperature not specified in the publication)
Crystal structure: in complex with inhibitor (2R)-2-amino-7-oxo-7-[(4,4,4-trifluoro-3-oxobutan-2-yl)amino]heptanoic acid. The inhibitor is covalently bonded to the active serine Ser49, the carbonyl carbon is now tetrahedral, and the ketone oxygen occupies the oxyanion hole, defined by the backbone NH groups of Ser49 and Thr413. The D-methyl group is directed into a hydrophobic pocket comprised residues Gly148, Leu 349 and Met414. Branching from the tetrahedral carbon bonded to Ser49Ogamma, the CF3 group occupies the likely position of a leaving group in the tetrahedral intermediate of a peptidase substrate
Names used: Dac; DD-peptidase

Binda, E.; Marcone, G.; Berini, F.; Pollegioni, L.; Marinelli, F. Streptomyces spp. as efficient expression system for a D,D-peptidase/D,D-carboxypeptidase involved in glycopeptide antibiotic resistance (2013), BMC Biotechnol., 13, 24.
Organisms: Nonomuraea sp., Nonomuraea sp. ATCC 39727
Protein: dbv7 (Q7WZ84) [Nonomuraea sp., Nonomuraea sp. ATCC 39727]
Substrates and products: acetyl-L-Lys-D-Ala-D-Ala + H2O -> acetyl-L-Lys-D-Ala + D-Ala [Nonomuraea sp., Nonomuraea sp. ATCC 39727]; D-Ala-D-Ala + H2O -> D-Ala + D-Ala [Nonomuraea sp., Nonomuraea sp. ATCC 39727]; Nalpha,Nepsilon-diacetyl-L-Lys-D-Ala-D-Ala + H2O -> Nalpha,Nepsilon-diacetyl-L-Lys-D-Ala + D-Ala [Nonomuraea sp., Nonomuraea sp. ATCC 39727]
Specific activity: 3-8 µmol/min/mg (substrate Nalpha,Nepsilon-diacetyl-L-Lys-D-Ala-D-Ala , pH 7.4, 25°C) [Nonomuraea sp.]; 18 µmol/min/mg (substrate D-Ala-D-Ala, pH 7.4, 25°C) [Nonomuraea sp.]; 40 µmol/min/mg (substrate acetyl-L-Lys-D-Ala-D-Ala, pH 7.4, 25°C) [Nonomuraea sp.]
Function: physiological function (enzyme has a role in removing the last D-Ala from the pentapeptide peptidoglycan precursors and reprogramming cell wall biosynthesis. Isoform C-His6-VanYn over-expression confers glycopeptide resistance to Streptomyces venezuelae. The addition of His6-tag at the N-terminus of the protein abolishes its biological activity either in vitro or in vivo assays) [Nonomuraea sp.]
Localisation: cell wall (enzyme preferentially accumulates in the cell wall fractions obtained by the step of spheroplast preparation) [Nonomuraea sp.]
Variants: the addition of His6-tag at the N-terminus of the protein abolishes its biological activity either in vitro or in vivo assays. The addition of His6-tag at the C-terminus of the protein leads to a functional protein [Nonomuraea sp.]
Subunits: x * 25000, SDS-PAGE of His-tagged protein, x * 22100, calculated for native protein [Nonomuraea sp.]
Molecular weight: 22100 Da (x * 25000, SDS-PAGE of His-tagged protein, x * 22100, calculated for native protein) [Nonomuraea sp.]; 25000 Da (x * 25000, SDS-PAGE of His-tagged protein, x * 22100, calculated for native protein) [Nonomuraea sp.]
Cloning: expression in Streptomyces spp. [Nonomuraea sp.]
Application: synthesis (highest yield of protein expression and purification from 12 mg of protein per liter of culture at 3 l bioreactor-scale is achieved in Streptomyces venezuelae ATCC 10595, a fast growing Streptomyces susceptible to glycopeptides. The addition of His6-tag at the N-terminus of the protein abolishes its biological activity either in vitro or in vivo assays. The addition of His6-tag at the C-terminus of the protein leads to a functional protein) [Nonomuraea sp.]
Names used: Dbv7 [Nonomuraea sp.]; VanYn [Nonomuraea sp.]

Moell, A.; Doerr, T.; Alvarez, L.; Davis, B.M.; Cava, F.; Waldor, M.K. A D, D-carboxypeptidase is required for Vibrio cholerae halotolerance (2015), Environ. Microbiol., 17, 527-540.
Organisms: Vibrio cholerae, Vibrio cholerae ATCC 39315
Protein: VC_0947 (Q9KTF5) [Vibrio cholerae, Vibrio cholerae ATCC 39315]
Function: physiological function (Vibrio cholerae lacking isoform DacA-1 displays slow growth, aberrant morphology and altered peptidoglycan homeostasis in Luria-Bertani medium, as well as a profound plating defect. DacA-1 alone among Vibrio choleraes low molecular weight penicillin-binding proteins is critical for bacterial growth. The growth and morphology of the dacA-1 mutant are unimpaired in Luria-Bertani media containing reduced concentrations of NaCl of 100 mM or less, and also within suckling mice, a model host for the study of cholera pathogenesis. Peptidoglycan from the dacA-1 mutant contains elevated pentapeptidelevels in standard and low salt media) [Vibrio cholerae]
Names used: DacA-1 [Vibrio cholerae]; VC_0947 [Vibrio cholerae]

Binda, E.; Marcone, G.L.; Pollegioni, L.; Marinelli, F. Characterization of VanYn, a novel D,D-peptidase/D,D-carboxypeptidase involved in glycopeptide antibiotic resistance in Nonomuraea sp. ATCC 39727 (2012), FEBS J., 279, 3203-3213.
Organisms: Nonomuraea sp., Nonomuraea sp. ATCC 39727
Protein: dbv7 (Q7WZ84) [Nonomuraea sp., Nonomuraea sp. ATCC 39727]
Substrates and products: acetyl-L-Lys-D-Ala-D-Ala + H2O -> acetyl-L-Lys-D-Ala + D-Ala [Nonomuraea sp., Nonomuraea sp. ATCC 39727]; D-Ala-D-Ala + H2O -> D-Ala + D-Ala [Nonomuraea sp., Nonomuraea sp. ATCC 39727]; on substrates mimicking peptidoglycan precursors, isoform VanYn shows D,D-carboxypeptidase and D,D-dipeptidase activity, but lacks D,D-carboxyesterase ability on D-Ala-D-Lac-terminating peptides [Nonomuraea sp., Nonomuraea sp. ATCC 39727]; Nalpha,Nepsilon-diacetyl-L-Lys-D-Ala-D-Ala + H2O -> Nalpha,Nepsilon-diacetyl-L-Lys-D-Ala + D-Ala [Nonomuraea sp., Nonomuraea sp. ATCC 39727]
Metals and ions: Zn2+ (presence of 8 mM Zn2+ restores the activity of EDTA-treated enzyme) [Nonomuraea sp.]
Inhibitors (-): Ca2+ (1 mM, no residual activity) [Nonomuraea sp.]; EDTA (4 mM, complete loss of activity. Ativity may be restored in presence of 8 mM Zn2+) [Nonomuraea sp.]; Mg2+ (1 mM, no residual activity) [Nonomuraea sp.]; Zn2+ (1 mM, no residual activity) [Nonomuraea sp.]
KM: 8 mM for acetyl-L-Lys-D-Ala-D-Ala (pH 7.4, 25°C) [Nonomuraea sp.]; 20 mM for D-Ala-D-Ala (pH 7.4, 25°C) [Nonomuraea sp.]
kcat: 8.3 s-1 for D-Ala-D-Ala (pH 7.4, 25°C) [Nonomuraea sp.]; 12.5 s-1 for acetyl-L-Lys-D-Ala-D-Ala (pH 7.4, 25°C) [Nonomuraea sp.]
kcat/KM: 0.415 mM-1 s-1 for D-Ala-D-Ala (pH 7.4, 25°C) [Nonomuraea sp.]; 1.56 mM-1 s-1 for acetyl-L-Lys-D-Ala-D-Ala (pH 7.4, 25°C) [Nonomuraea sp.]
Localisation: soluble [Nonomuraea sp.]
Subunits: x * 25000, SDS-PAGE [Nonomuraea sp.]
Molecular weight: 25000 Da (x * 25000, SDS-PAGE) [Nonomuraea sp.]
Cloning: expression in Escherichia coli [Nonomuraea sp.]

Hargis, J.; Vankayala, S.; White, J.; Woodcock, H. Identification and characterization of noncovalent interactions that drive binding and specificity in DD-peptidases and beta-lactamases (2014), J. Chem. Theory Comput., 10, 855-864.
Organisms: Streptomyces sp.
Protein: P15555
Crystal structure: characterization of the noncovalent interactions based on cocrystallized structures of benzylpenicillin and perfect penicillin covalently bound to DD-peptidase by computational methods. Benzylpenicillins phenyl group forms an extended pi?pi network with Phe120 and Trp233 that contributes significantly to its efficacy in DD-peptidase. This aromatic stabilization is conserved in beta-lactamases. Interactions between the protein and the peptidomimetic tail region, particularly carboxylate 2 and the terminal N4H3+ unit, form unique hydrogen bonding and strong electrostatic interactions. Between Asp217 and the N4H3+ there is a water mediated salt bridge

Pelto, R.B.; Pratt, R.F. Kinetics and stereochemistry of hydrolysis of an N-(phenylacetyl)-alpha-hydroxyglycine ester catalyzed by serine beta-lactamases and DD-peptidases (2012), Org. Biomol. Chem., 10, 7356-7362.
Organisms: Actinomadura sp., Streptomyces sp.
Protein: dac (P39045) [Actinomadura sp.]; P15555 [Streptomyces sp.]
Substrates and products: 3-carboxyphenyl (2R)-N-(phenylacetyl)-2-hydroxyglycinate + H2O -> (2R)-N-(phenylacetyl)-2-hydroxyglycine + 3-hydroxybenzoate (no reaction with (S)-enantiomer; product: substrate for both beta-lactamases and D,D-peptidases. Both prefer the same enantiomer, the (R)-form) [Streptomyces sp., Actinomadura sp.]; 3-carboxyphenyl (2R)-N-(phenylacetyl)-2-methoxyglycinate -> (2R)-N-(phenylacetyl)-2-methoxyglycine + 3-hydroxybenzoate (no reaction with (S)-enantiomer; product: substrate for both beta-lactamases and D,D-peptidases. Both prefer the same enantiomer, the (R)-form) [Streptomyces sp., Actinomadura sp.]
KM: 0.2 mM for 3-carboxyphenyl (2R)-N-(phenylacetyl)-2-methoxyglycinate (pH 7.5, 25°C) [Actinomadura sp.]; 0.36 mM for 3-carboxyphenyl (2R)-N-(phenylacetyl)-2-hydroxyglycinate (pH 7.5, 25°C) [Streptomyces sp.]; 0.45 mM for 3-carboxyphenyl (2R)-N-(phenylacetyl)-2-methoxyglycinate (pH 7.5, 25°C) [Streptomyces sp.]; 4.3 mM for 3-carboxyphenyl (2R)-N-(phenylacetyl)-2-hydroxyglycinate (pH 7.5, 25°C) [Actinomadura sp.]
kcat: 4 s-1 for 3-carboxyphenyl (2R)-N-(phenylacetyl)-2-methoxyglycinate (pH 7.5, 25°C) [Streptomyces sp.]; 6.9 s-1 for 3-carboxyphenyl (2R)-N-(phenylacetyl)-2-hydroxyglycinate (pH 7.5, 25°C) [Streptomyces sp.]; 10.4 s-1 for 3-carboxyphenyl (2R)-N-(phenylacetyl)-2-hydroxyglycinate (pH 7.5, 25°C) [Actinomadura sp.]; 114 s-1 for 3-carboxyphenyl (2R)-N-(phenylacetyl)-2-methoxyglycinate (pH 7.5, 25°C) [Actinomadura sp.]
kcat/KM: 19 mM-1 s-1 for 3-carboxyphenyl (2R)-N-(phenylacetyl)-2-hydroxyglycinate (pH 7.5, 25°C) [Streptomyces sp.]; 24 mM-1 s-1 for 3-carboxyphenyl (2R)-N-(phenylacetyl)-2-hydroxyglycinate (pH 7.5, 25°C) [Actinomadura sp.]; 98 mM-1 s-1 for 3-carboxyphenyl (2R)-N-(phenylacetyl)-2-methoxyglycinate (pH 7.5, 25°C) [Streptomyces sp.]; 570 mM-1 s-1 for 3-carboxyphenyl (2R)-N-(phenylacetyl)-2-methoxyglycinate (pH 7.5, 25°C) [Actinomadura sp.]

Meziane-Cherif, D.; Stogios, P.J.; Evdokimova, E.; Savchenko, A.; Courvalin, P. Structural basis for the evolution of vancomycin resistance D,D-peptidases (2014), Proc. Natl. Acad. Sci. USA, 111, 5872-5877.
Organisms: Enterococcus faecalis
Substrates and products: bifunctional enzyme catalyzing the reactions of D-Ala-D-Ala-carboxypeptidase EC 3.4.16.4 and D-Ala-D-Ala-dipeptidase EC 3.4.13.22
Crystal structure: crystal structures of VanXY mutant D59S and VanXY wild-type in apo and transition state analog-bound forms and of the mutant in complex with the D-Ala-D-Ala substrate and D-Ala product. Structural and biochemical analysis identifies the molecular determinants of VanXY dual specificity acting on dipeptide D-Ala-D-Ala or pentapeptide UDP-MurNac-L-Ala-D-Glu-L-Lys-D-Ala-D-Ala, respectively. VanXY residues 110-115 form a mobile cap over the catalytic site, whose flexibility is involved in the switch between di- and pentapeptide hydrolysis. VanY pentapeptidases lack this element, which promotes binding of the penta- rather than that of the dipeptide
Names used: VanXY

Yang, H.; Hu, J.; Lu, X.; Wang, F.; Shen, W.; Hu, W.; Wang, L.; Chen, X.; Liu, L. Improving extracellular protein production in Escherichia coli by overexpressing D,D-carboxypeptidase to perturb peptidoglycan network synthesis and structure (2019), Appl. Microbiol. Biotechnol., 103, 793-806 .
Organisms: Escherichia coli
Function: physiological function (overexpression of D,D-carboxypeptidase DacA or DacB promotes the accumulation of intracellular soluble peptidoglycan, alters cell morphology (shape and size) and leads to the formation of transparent globular structures in Escherichia coli cells. Extracellular production of recombinant green fluorescent protein is increased by 1.7- and 2.3fold upon overexpression of DacA and DacB, respectively. Extracellular production of recombinant amylase and apha-galactosidase is increased by 4.5- and 2.8fold, respectively, upon overexpression of DacA, and by 11.9- and 2.5fold, respectively, upon overexpression of DacB. Overexpression of DacA or DacB enhances both the outer and inner membrane permeability of Escherichia coli)
Names used: dacA; DacB

Hu, J.; Lu, X.; Wang, H.; Wang, F.; Zhao, Y.; Shen, W.; Yang, H.; Chen, X. Enhancing extracellular protein production in Escherichia coli by deleting the D-alanyl-D-alanine carboxypeptidase gene dacC (2019), Eng. Life Sci., 19, 270-278 .
Organisms: Escherichia coli
Function: physiological function (in an isoform DacC deletion mutant, the extracellular activities and fluorescence value of recombinant amylase, green fluorescent protein, and alpha-galactosidase are increased by 82.3, 29.1, and 37.7%, respectively, compared with that of control cells. The outer membrane permeability and intracellular soluble peptidoglycan accumulation of the deletion mutant are also enhanced. In the poles of the deletion mutant, local transparent bulges are found)
Names used: DacC

Hargis, J.C.; Vankayala, S.L.; White, J.K.; Woodcock, H.L. Identification and characterization of noncovalent interactions that drive binding and specificity in DD-peptidases and beta-lactamases (2014), J. Chem. Theory Comput., 10, 855-864 .
Organisms: Streptomyces sp. R61
Protein: P15555
Crystal structure: molecular dynamics simulations of noncovalent interactions in binding and specificity of benzylpenicillin and beta-lactam peptidomimetic perfect penicillin. Benzylpenicillin's phenyl group forms an extended pi-pi network with Phe120 and Trp233 that contributes significantly to its efficacy in DD-peptidase. Interactions between the protein and the peptidomimetic tail region, particularly carboxylate 2 and the terminal N4H3+ unit, form unique hydrogen bonding and strong electrostatic interactions, particularly the water-mediated salt bridge between Asp217 and the N4H3+

Meiresonne, N.; van der Ploeg, R.; Hink, M.; den Blaauwen, T. Activity-related conformational changes in D,D-carboxypeptidases revealed by in vivo periplasmic Foerster resonance energy transfer assay in Escherichia coli (2017), mBio, 8, e01089 .
Organisms: Escherichia coli
Function: physiological function (D,D-CPases PBP5, PBP6a, and PBP6b change dimer conformation between resting and active states. The isoforms are not redundant but that their balanced activity is required for robust peptidoglycan synthesis)
Localisation: in minimal-medium-grown cells, wild-type PBP5 localizes laterally and at the midcell. Isoform PBP6a localization is lateral and intense at the midcell. PBP6b localizes poorly at the midcell and mainly at the lateral sides
Variants: S44G (active site mutant, isoform PBP5, inactive, mutation changes the conformation of the dimeric state. Contrary to wild-type, the mutant only localized laterally in the cell); S63G (active site mutant, isoform PBP6b, inactive, mutation changes the conformation of the dimeric state); S66G (active site mutant, isoform PBP6a, inactive, mutation changes the conformation of the dimeric state. Contrary to wild-type, the mutant mostly avoids midcell localization)
Application: analysis (Forster resonance energy transfer assay that uses the fluorescent-protein donor-acceptor pair mNeonGreen-mCherry to detect periplasmic protein interactions in fixed and in living bacteria, in single samples or in plate reader 96-well format)
Names used: PBP5; PBP6a; PBP6b

Rioseras, B.; Yaguee, P.; Lopez-Garcia, M.T.; Gonzalez-Quinonez, N.; Binda, E.; Marinelli, F.; Manteca, A. Characterization of SCO4439, a D-alanyl-D-alanine carboxypeptidase involved in spore cell wall maturation, resistance, and germination in Streptomyces coelicolor (2016), Sci. Rep., 6, 21659 .
Organisms: Streptomyces coelicolor, Streptomyces coelicolor ATCC BAA-471
Protein: SCO4439 (Q9KZY7) [Streptomyces coelicolor, Streptomyces coelicolor ATCC BAA-471]
Substrates and products: D-Ala-D-Ala + H2O -> 2 D-Ala [Streptomyces coelicolor, Streptomyces coelicolor ATCC BAA-471]; Nalpha,Nepsilon-diacetyl-L-Lys-D-Ala-D-Ala + H2O -> Nalpha,Nepsilon-diacetyl-L-Lys-D-Ala + D-Ala (substrate mimics the terminal portions of the peptidoglycan pentapeptide precursors) [Streptomyces coelicolor, Streptomyces coelicolor ATCC BAA-471]
Inhibitors (-): penicillin [Streptomyces coelicolor]
IC50: 1 mM for penicillin (pH 7.2, 37°C) [Streptomyces coelicolor]
Function: physiological function (in a gene disruption mutant, the spores are affected in their resistance to heat and acid and show a dramatic increase in swelling during germination. The mycelium of the mutant is more sensitive to glycopeptide antibiotics vancomycin and teicoplanin. Both the DD-CPase domain and the hydrophobic transmembrane region are essential for complementing the wild type phenotypes in the mutant. In a model for the biological mechanism, DD-CPase releases D-Ala from peptidoglycan precursors, thereby reducing the substrate pool for peptidoglycan crosslinking (transpeptidation)) [Streptomyces coelicolor]
Localisation: membrane (protein harbors two protein domains separated by a putative hydrophobic transmembrane region) [Streptomyces coelicolor]
Variants: L684P (about 50% of wild-type activity) [Streptomyces coelicolor]
Cloning: expression in Escherichia coli [Streptomyces coelicolor]
Names used: DD-CPase [Streptomyces coelicolor]; SCO4439 [Streptomyces coelicolor]

Barriere, Q.; Guefrachi, I.; Gully, D.; Lamouche, F.; Pierre, O.; Fardoux, J.; Chaintreuil, C.; Alunni, B.; Timchenko, T.; Giraud, E.; Mergaert, P. Integrated roles of BclA and DD-carboxypeptidase 1 in Bradyrhizobium differentiation within NCR-producing and NCR-lacking root nodules (2017), Sci. Rep., 7, 9063 .
Organisms: Bradyrhizobium diazoefficiens, Bradyrhizobium diazoefficiens USDA 110
Function: physiological function (peptide uptake transporters BclA and DD-CPase1 act independently in the morphological differentiation of bacteroids induced by Nodule-specific Cysteine-Rich peptides NCR. The nitrogenase activity of plants infected with a DD-CPase1 mutant is strongly reduced, in large part because the mutant induces much less nodules than the wild type. A BclA/DD-CPAse1 double exhibits a similar symbiotic phenotype as the DD-CPase1 single mutant) [Bradyrhizobium diazoefficiens]
Names used: DD-CPase1 [Bradyrhizobium diazoefficiens]